MNXR189389: nitrogen:ferricytochrome-c oxidoreductase (N2O-forming)

Reaction: AH2 (MNXM1102421) + nitrous oxide (MNXM738430) = A (MNXM35) + N2 (MNXM51036) + H2O (WATER)
Not balanced or not checked.
EC numbers: 1.7.2.4 (nitrous-oxide reductase)

The same reaction in each source database:
- ModelSEED rxn06246 (nitrogen:ferricytochrome-c oxidoreductase (N2O-forming); Nitrogen:(acceptor) oxidoreductase (N2O-forming); R02804): H2O + N2 + A = Nitrous oxide + AH2
